7 reactions in ModelSEED biochemistry, ordered through shared intermediates.

1. rxn00330 | acetyl-CoA:glyoxylate C-acetyltransferase (thioester-hydrolysing, carboxymethyl-forming) | CoA + H+ + L-Malate <=> H2O + Acetyl-CoA + Glyoxalate | EC 2.3.3.9, 4.1.3.2; dG'0 8.1 +/- 0.5 kcal/mol (eQuilibrator)
2. rxn00010 | glyoxylate carboxy-lyase (dimerizing; tartronate-semialdehyde-forming) | 2 Glyoxalate + H+ <=> CO2 + Tartronate semialdehyde | EC 4.1.1.47; dG'0 -9.6 +/- 1.3 kcal/mol (Group contribution)
3. rxn01280 | (R)-Glycerate:NAD+ oxidoreductase | NAD + Glycerate <=> NADH + H+ + Tartronate semialdehyde | EC 1.1.1.60; dG'0 7.2 +/- 1.2 kcal/mol (openTECR)
4. rxn01305 | 1,2-Ethanediol:NAD+ oxidoreductase | NAD + 1,2-Ethanediol <=> NADH + H+ + Glycolaldehyde | EC 1.1.1.77; dG'0 7.7 +/- 0.5 kcal/mol (eQuilibrator)
5. rxn00979 | glycolaldehyde:NAD+ oxidoreductase | H2O + NAD + Glycolaldehyde => NADH + 2 H+ + Glycolate | EC 1.2.1.21; dG'0 -13.7 +/- 0.7 kcal/mol (eQuilibrator)
6. rxn19863 | glycolate:(acceptor) 2-oxidoreductase | Glycolate + Acceptor <=> Glyoxalate + Donor-H2 | EC 1.1.99.14
7. rxn08647 | ATP:(R)-glycerate 2-phosphotransferase | ATP + Glycerate <=> ADP + H+ + 2-Phospho-D-glycerate | EC 2.7.1.-, 2.7.1.165, 2.7.1.31; dG'0 -1.6 +/- 0.2 kcal/mol (eQuilibrator)

The MetaCyc pathway above is superpathway of glycol metabolism and degradation.
Classes: Alcohol Degradation; Degradation/Utilization/Assimilation
Contains: ethylene glycol degradation; glycolate and glyoxylate degradation I; glycolate and glyoxylate degradation II